Ligand: OPC-21268
Type: synthetic organic

Targets:
- OT receptor [OXTR] (antagonist; pKi 6.8; human; PMID 7475979)
- V1A receptor [AVPR1A] (antagonist; pKi 5.1; human; PMID 9322919)
- V2 receptor [AVPR2] (antagonist; pKi 4.5; human; PMID 9322919)